MNXR133015: reaction in the MetaNetX namespace

Reaction: Isocapronaldoxime = Isoamyl cyanide + H2O
Not balanced or not checked.
Compounds:
- Isocapronaldoxime (MNXM168019; sabiorkM:20849)
- Isoamyl cyanide (MNXM168020; chebi:229300), C6H11N, charge 0, SMILES CC(C)CCC#N
- H2O (WATER; mnx:WATER), H2O, charge 0, SMILES [H]O[H]
EC numbers: 4.3.1

The same reaction in each source database:
- SABIO-RK 6871: Isocapronaldoxime = H2O + Isocaprononitrile
